MNXR152916: S-adenosyl-L-homocysteine homocysteinylribohydrolase

Reaction: S-adenosyl-L-homocysteine (MNXM1102167) + H2O (WATER) = S-(5-deoxy-D-ribos-5-yl)-L-homocysteine (MNXM1371358) + adenine (MNXM168)
Mass and charge balanced.
Compounds:
- S-adenosyl-L-homocysteine (MNXM1102167; chebi:57856), C14H20N6O5S, charge 0, SMILES NC1=NC=NC2=C1N=CN2[C@@H]1O[C@H](CSCC[C@H]([NH3+])C(=O)[O-])[C@@H](O)[C@H]1O
- H2O (WATER; mnx:WATER), H2O, charge 0, SMILES [H]O[H]
- S-(5-deoxy-D-ribos-5-yl)-L-homocysteine (MNXM1371358; chebi:58195), C9H17NO6S, charge 0, SMILES [NH3+][C@@H](CCSC[C@H]1OC(O)[C@H](O)[C@@H]1O)C(=O)[O-]
- adenine (MNXM168; chebi:16708), C5H5N5, charge 0, SMILES NC1=C2N=CNC2=NC=N1
EC numbers: 3.2.2.9 (adenosylhomocysteine nucleosidase)

The same reaction in each source database:
- KEGG R00194 (S-adenosyl-L-homocysteine homocysteinylribohydrolase): S-Adenosyl-L-homocysteine + H2O <=> S-Ribosyl-L-homocysteine + Adenine
- MetaCyc ADENOSYLHOMOCYSTEINE-NUCLEOSIDASE-RXN: S-adenosyl-L-homocysteine + H2O => S-ribosyl-L-homocysteine + adenine
- Rhea 17805: S-adenosyl-L-homocysteine + H2O = S-(5-deoxy-D-ribos-5-yl)-L-homocysteine + adenine
- SABIO-RK 740: H2O + S-Adenosyl-L-homocysteine = Adenine + S-Ribosyl-L-homocysteine
- ModelSEED rxn00143 (S-Adenosyl-L-homocysteine homocysteinylribohydrolase; 5'-methyladenosine nucleosidase; AdoHcy/MTA nucleosidase; R00194; S-adenosyl-L-homocysteine homocysteinylribohydrolase; S-adenosylhomocysteine hydrolase (ambiguous); S-adenosylhomocysteine nucleosidase; S-adenosylhomocysteine/5'-methylthioadenosine nucleosidase; S-adenosylhomocysteinenucleosidase; adenosylhomocysteine nucleosidase): H2O + S-Adenosyl-homocysteine = Adenine + S-Ribosylhomocysteine
